Organism: Haemophilus influenzae (strain ATCC 51907 / DSM 11121 / KW20 / Rd)

Sub-pathway: phosphatidylglycerol from CDP-diacylglycerol
Step 1 of 2: CDP-diacylglycerol--glycerol-3-phosphate 3-phosphatidyltransferase, gene pgsA (HI_0123), UniProt P44528, EC 2.7.8.5
  a CDP-1,2-diacyl-sn-glycerol + sn-glycerol 3-phosphate = a 1,2-diacyl-sn-glycero-3-phospho-(1'-sn-glycero-3'-phosphate) + CMP + H(+) [RHEA:12593]
  Location: Cell membrane; Multi-pass membrane protein
Step 2 of 2: Phosphatidylglycerophosphatase A, gene pgpA (HI_1306), UniProt P44157, EC 3.1.3.27
  a 1,2-diacyl-sn-glycero-3-phospho-(1'-sn-glycero-3'-phosphate) + H2O = a 1,2-diacyl-sn-glycero-3-phospho-(1'-sn-glycerol) + phosphate [RHEA:33751]
  Cofactors: Mg(2+)
  Location: Cell inner membrane; Multi-pass membrane protein
  Function: Lipid phosphatase which dephosphorylates phosphatidylglycerophosphate (PGP) to phosphatidylglycerol (PG).
Step 2 of 2: Phosphatidylglycerophosphatase B, gene pgpB (HI_0211), UniProt P44570, EC 3.1.3.27, 3.6.1.75, 3.1.3.4, 3.6.1.27
  a 1,2-diacyl-sn-glycero-3-phospho-(1'-sn-glycero-3'-phosphate) + H2O = a 1,2-diacyl-sn-glycero-3-phospho-(1'-sn-glycerol) + phosphate [RHEA:33751]
  a 1,2-diacyl-sn-glycerol 3-diphosphate + H2O = a 1,2-diacyl-sn-glycero-3-phosphate + phosphate + H(+) [RHEA:27449]
  a 1,2-diacyl-sn-glycero-3-phosphate + H2O = a 1,2-diacyl-sn-glycerol + phosphate [RHEA:27429]
  di-trans,octa-cis-undecaprenyl diphosphate + H2O = di-trans,octa-cis-undecaprenyl phosphate + phosphate + H(+) [RHEA:28094]
  Location: Cell inner membrane; Multi-pass membrane protein. Cell outer membrane; Multi-pass membrane protein
  Function: Catalyzes the dephosphorylation of diacylglycerol diphosphate (DGPP) to phosphatidate (PA) and the subsequent dephosphorylation of PA to diacylglycerol (DAG). Also has undecaprenyl pyrophosphate phosphatase activity, required for the biosynthesis of the lipid carrier undecaprenyl phosphate. Can also use lysophosphatidic acid (LPA) and phosphatidylglycerophosphate as substrates. The pattern of activities varies according to subcellular location, PGP phosphatase activity is higher in the cytoplasmic membrane, whereas PA and LPA phosphatase activities are higher in the outer membrane. Activity is independent of a divalent cation ion and insensitive to inhibition by N-ethylmaleimide (By similarity).

Pathway: phosphatidylglycerol biosynthesis (phospholipid metabolism) in Haemophilus influenzae (strain ATCC 51907 / DSM 11121 / KW20 / Rd).
